Caption: Representation of the predicted biological pathways associated with INMD genes included in the gene-panel design. Gene expression values (p-value < 0.05) are represented using Reactome pathway enrichment analysis. The majority of the genes included in the INMD gene panel are predicted to be highly expressed in muscle contraction, neuronal system, signal transduction, metabolism, cell cycle, ECM, vesicle-mediated transport, and cellular responses to stimuli.
Paper: Rapid Molecular Diagnosis of Genetically Inherited Neuromuscular Disorders Using Next-Generation Sequencing Technologies. Sofia Barbosa-Gouveia, et al. J Clin Med. 2022 May;11(10):2750. PMC9143479, F4
Pathway figure: Rapid Molecular Diagnosis of Genetically Inherited Neuromuscular Disorders Using Next-Generation Sequencing Technologies
